Organism: Rhizobium etli CFN 42
Source: RegPrecise 3
Regulator type: Transcription factor
Regulation mode: repressor
Size: 5 genes in 2 operons
Method: comparative genomics reconstruction; positions are relative to the first gene's start codon

Regulated operons:
Operon nrdH-nrdI-nrdE-nrdF
  Site: GTACTATATCTAGTGT at -486 (score 5.1)
  nrdH (RHE_CH03718): Glutaredoxin-like protein NrdH, required for reduction of Ribonucleotide reductase class Ib
  nrdI (RHE_CH03717): Ribonucleotide reductase stimulatory protein NrdI
  nrdE (RHE_CH03716): Ribonucleotide reductase of class Ib (aerobic), alpha subunit (EC 1.17.4.1)
  nrdF (RHE_CH03715): Ribonucleotide reductase of class Ib (aerobic), beta subunit (EC 1.17.4.1)
Operon nrdJ
  Sites: CCACAACATGTTGTGG at -411 (score 4.7); ATACTATATTTAGCGT at -167 (score 5.3); CCACAAGATACAGGAA at -136 (score 4.4)
  nrdJ (RHE_CH01753): Ribonucleotide reductase of class II (coenzyme B12-dependent) (EC 1.17.4.1)

Regulon: NrdR regulon
Biological process: Deoxyribonucleotide biosynthesis
Effector: Deoxyribonucleotides
Regulator family: NrdR
Regulator locus tag: RHE_CH01509
Regulog: NrdR - Rhizobiales
